Text mining of the figure suggests these Homo sapiens genes: FZD4, NMUR1, LPAR3, LGR6, MRGPRX3, MRGPRX4, GPR151, OXER1, GPRC6A, MRGPRX1, VN1R17P, GPR166P, GRM1, GRM2, GRM3, GRM4, GRM5, GRM6, GRM7, GRM8, CASR, GABBR1, GABBR2, GPR156, GPR158, GPR179, GPRC5A, GPRC5B, GPRC5C, GPRC5D, IRS1, AKT1, AKT2, AKT3, GSK3A, GSK3B, MTOR, SLC2A4

Caption: Hispidulin Modulation of PI3K/AKT pathway in diabetes
Paper: Hispidulin: A potential antihyperglycemic and anti-oxidant agent-mechanistic insights into its modulatory effects on PI3K, AKT, mTOR, IRS1, GSK-3β, and GLUT-4 pathways through in vitro and in vivo studies. Muhammad Saad Tariq, et al. Iran J Basic Med Sci. 2026;29(2). PMC13090975, F6
Pathway figure: Hispidulin: A potential antihyperglycemic and anti-oxidant agent-mechanistic insights into its modulatory effects on PI3K, AKT, mTOR, IRS1, GSK-3B, and GLUT-4 pathways through in vitro and in vivo studies
